# ACVRL1
Organism: Homo sapiens
Protein name: Activin receptor type-1-like

Receptors in cell-cell communication lists:
1. ACVR2A (Activin receptor type-2A): listed by Cellinker (via LIANA)
2. CDH5 (Cadherin-5): listed by Cellinker (via LIANA)
3. TGFB1 (Transforming growth factor beta-1 proprotein): listed by HPMR (via LIANA); most lists have ligand and receptor the other way round
4. TGFBR1 (TGF-beta receptor type-1): listed by Cellinker (via LIANA)